Pathway figure: Oncometabolites: linking altered metabolism with cancer
Paper: Oncometabolites: linking altered metabolism with cancer. Ming Yang, et al. J Clin Invest. 2013 Sep 3;123(9):3652-3658. PMC3754247, F2
Text mining of the figure suggests these Homo sapiens genes: KEAP1, MAL, ACO2, FH

Caption: SDH and FH are Krebs cycle enzymes and tumor suppressors. Loss-of-function mutations in SDH and FH result in abnormal accumulation of Krebs cycle metabolites succinate (Succ) and fumarate (Fum), respectively, both of which can inhibit the activities of α-KG–dependent oxygenases. Inhibition of HIF PHDs leads to activation of HIF-mediated pseudohypoxic response, whereas inhibition of KDMs and TET family of 5mC hydroxylases causes epigenetic alterations. Fumarate is electrophilic and can also irreversibly modify cysteine residues in proteins by succination. Succination of KEAP1 in FH deficiency results in the constitutive activation of the antioxidant defense pathway mediated by NRF2, conferring a reductive milieu that promotes cell proliferation. Succination of the Krebs cycle enzyme Aco2 impairs aconitase activity in Fh1-deficient MEFs. Fumarate accumulation may also affect cytosolic pathways by inhibiting the reactions involved in the biosynthesis of arginine and purine. AcCoA, acetyl CoA; Mal, malate; OAA, oxaloacetate; Succ-CA, succinyl CoA.
